MNXR176710: L-serine-phosphatidylethanolamine phosphatidyltransferase

Reaction: ethanolamine + 1-(15Z-tetracosenoyl)-2-(9Z,12Z-octadecadienoyl)-sn-glycero-3-phospho-L-serine = 1-(15Z-tetracosenoyl)-2-(9Z,12Z-octadecadienoyl)-sn-glycero-3-phosphoethanolamine + L-serine
Mass and charge balanced.
EC numbers: 2.7.8.29 (L-serine-phosphatidylethanolamine phosphatidyltransferase)

The same reaction in each source database:
- ModelSEED rxn23697 (L-serine-phosphatidylethanolamine phosphatidyltransferase; L-1-phosphatidylethanolamine:L-serine phosphatidyltransferase; PTDSS2 (gene name); RXN-1382.c.metaexp.CPD-8394_CPD-8411; phosphatidylserine synthase 2; serine-exchange enzyme II): L-Serine + 1-(15Z-tetracosenoyl)-2-(9Z,12Z-octadecadienoyl)-sn-glycero-3-phosphoethanolamine = Aminoethanol + 1-(15Z-tetracosenoyl)-2-(9Z,12Z-octadecadienoyl)-sn-glycero-3-phosphoserine
- ModelSEED rxn37215 (L-serine-phosphatidylethanolamine phosphatidyltransferase; L-1-phosphatidylethanolamine:L-serine phosphatidyltransferase; PTDSS2 (gene name); RXN-1382.e.metaexp.CPD-8394_CPD-8411; phosphatidylserine synthase 2; serine-exchange enzyme II): L-Serine + 1-(15Z-tetracosenoyl)-2-(9Z,12Z-octadecadienoyl)-sn-glycero-3-phosphoethanolamine = Aminoethanol + 1-(15Z-tetracosenoyl)-2-(9Z,12Z-octadecadienoyl)-sn-glycero-3-phosphoserine
